Monocrotophos
Oryctolagus cuniculus, Comparative Toxicogenomics Database, MeSH D008999

Monocrotophos results in increased expression of protein:
- IL1B, TNF (PMID 28864276)
